Organism: Homo sapiens
Source: DisGeNet, disease

Members (2):
APP, SORL1

Category: PRESENILE AND SENILE DEMENTIA